Relations of Homo sapiens 16alpha-hydroxydehydroepiandrosterone in Recon X, through Pathway Commons
Pathway Commons derived these pairs by rule from the database's reactions. Any PMIDs belong to those reactions, and may not test the pair.

16alpha-hydroxydehydroepiandrosterone is produced from androsterone [PMID 14643063].
16alpha-hydroxydehydroepiandrosterone is used to produce 5alpha-androstane-3,17-dione [PMID 11384872, 14643063].